A lipid-related gene of Rattus norvegicus (LIPID MAPS Proteome Database).

Summary: a neurofascin-binding protein [RGD, Feb 2006]
Function: Seems to function as an adapter protein. In adherens junctions may function to couple syndecans to cytoskeletal proteins or signaling components. Seems to couple transcription factor SOX4 to the IL-5 receptor (IL5RA). May also play a role in vesicular trafficking. Seems to be required for the targeting of TGFA to the cell surface in the early secretory pathway.
Ptm: Phosphorylated on tyrosine residues
Similarity: Contains 2 PDZ (DHR) domains. {ECO:0000255 PROSITE- ProRule:PRU00143}.
Subcellular Location: Membrane ; Peripheral membrane protein {ECO:0000250}. Melanosome .
Subunit: Monomer and homodimer. Interacts with neurofascin, SDBP2 and PTPRJ. Interacts with SDC1, SDC2, SDC3, SDC4, NRXN2, EPHA7, EPHB1, NF2 isoform 1, TGFA and IL5RA (By similarity)
Reactome pathways: Axon guidance; Developmental Biology; EPH-Ephrin signaling; Ephrin signaling; L1CAM interactions; Neurofascin interactions
GO function: cell adhesion molecule binding (IPI); ephrin receptor binding (IPI); glycoprotein binding (IPI); growth factor binding (IPI); interleukin-5 receptor binding (ISS); neurexin family protein binding (NAS); protein C-terminus binding (IPI); protein heterodimerization activity (IPI); protein homodimerization activity (IDA); syndecan binding (IPI)
GO process: positive regulation of phosphorylation (IEA); Ras protein signal transduction (IEA)
GO component: blood microparticle (IEA); cytoplasm (IEA); extracellular vesicular exosome (IEA); interleukin-5 receptor complex (ISS)
Domains: PDZ domain

This is Sdcbp, syndecan binding protein (Rattus norvegicus).